# (Gal)1 (GlcNAc)6 (Man)3
KEGG glycan G04892

Properties
- Mass: 1885.8
- Composition: (Gal)1 (GlcNAc)6 (Man)3

Cross-references
- CCSD
- GlyTouCan: G44996SV
- JCGGDB: JCGG-STR011276
